sn-glycero-3-phosphocholine cholinephosphohydrolase
KEGG reaction R02591

## Equation
sn-Glycero-3-phosphocholine + H2O <=> Glycerol + Choline phosphate

## Compounds
- H2O (C00001, H2O)
- Glycerol (C00116, C3H8O3)
- Choline phosphate (C00588, C5H15NO4P)
- sn-Glycero-3-phosphocholine (C00670, C8H21NO6P)

## Substrate-product pairs
- Glycerol / sn-Glycero-3-phosphocholine (RC00017)
- Choline phosphate / sn-Glycero-3-phosphocholine (RC00425)

## Enzymes
- glycerophosphocholine cholinephosphodiesterase (EC 3.1.4.38)

## Cross-references
- RHEA: 19548
